Rps3: innate immunity interactions
Curated in InnateDB. Organism: Mus musculus.

- Eed interacts with Rps3 (physical association). coimmunoprecipitation, stem cell, embryo, PMID 24457600; affinity chromatography technology, PMID 24457600